Bacterial biosynthetic pathway from MM-CoA to AN-CoA
Biosynthesis of angelyl-CoA in Saccharomyces cerevisiae. Roberta Callari, et al. Microb Cell Fact. 2018;17:72. PMC5948907, Fig. 1

Bacterial biosynthetic pathway from MM-CoA to AN-CoA. MM-CoA—methylmalonyl-CoA; Ac-CoA—acetyl-CoA; MAA-CoA—2-methyl-acetoacetyl-CoA; HMB-CoA—3-hydroxyl-2-methyl-butyryl-CoA; AN-CoA—angelyl-CoA; KAS III—beta-ketoacyl-(acyl-carrier-protein) synthase III; 3-ketoacyl-ACP-reductase—3-ketoacyl-(acyl-carrier-protein) reductase
